Reaction: PMF (MNXM01) [side 1] = PMF (MNXM01) [side 2]
Mass and charge balanced. Transport between compartments.
Compounds:
- PMF (MNXM01; mnx:PMF), H, charge 1, SMILES [H+]

The same reaction in each source database:
- BiGG: H+ [nucleus] = H+ [cytosol]
- BiGG: H+ [cytosol] = H+ [extracellular]
- BiGG: H+ [cx] = H+ [cytosol]
- BiGG: H+ [periplasm] = H+ [extracellular]
- BiGG: H+ [cytosol] = H+ [Golgi]
- BiGG: H+ [chloroplast] = H+ [cytosol]
- BiGG: H+ [cytosol] = H+ [lysosome]
- BiGG: H+ [mitochondrion] = H+ [cytosol]
- BiGG: H+ [mitochondrion] = H+ [im]
- BiGG: H+ [mitochondrion] = H+ [i]
- BiGG: H+ [endoplasmic reticulum] = H+ [cytosol]
- BiGG: H+ [s] = H+ [chloroplast]
- BiGG: H+ [u] = H+ [chloroplast]
- BiGG: H+ [peroxisome] = H+ [cytosol]
- BiGG: H+ [periplasm] = H+ [cytosol]
- MetaCyc: 4 H+ [inside] => 4 H+ [outside]
- MetaCyc: 2 H+ [inside] => 2 H+ [outside]
- MetaCyc: 4 H+ [outside] => 4 H+ [inside]
- MetaNetX: 
- Rhea: H(+)(in) = H(+)(out)
- SABIO-RK: H+ [inside] <=> H+ [outside]
- ModelSEED: H+ [inside] = H+ [outside]
- ModelSEED: H+ [outside] = H+ [inside]
- ModelSEED: 3 H+ [outside] = 3 H+ [inside]
- ModelSEED: 4 H+ [inside] = 4 H+ [outside]
- ModelSEED: 2 H+ [outside] = 2 H+ [inside]
- ModelSEED: 2 H+ [inside] = 2 H+ [outside]
- VMH: h [cytosol] => h [nucleus]
- VMH: h [extracellular] => h [periplasm]
- VMH: h [Golgi] => h [cytosol]
- VMH: h [i] => h [mitochondrion]
- VMH: h [cytosol] => h [endoplasmic reticulum]
- VMH: h [cytosol] => h [peroxisome]
- VMH: h [extracellular] => h [cytosol]

Names: HMR 1095; Proton diffusion; Proton transport to carboxysome via diffusion; Proton transport via diffusion (extracellular to periplasm); Proton transport, Golgi; H transporter,by diffusiontoapicoplast; Uncoupling protein; H transporter, endoplasmic reticulum; Hydrogen transport, eyespot; Proton transport via diffusion, thylakoid lumen; H transporter, peroxisome; H+ export PcxA; vectoral H+ export; proton transport via diffusion (extracellular to periplasm); EX_h_e; Htex; RXN-12351.cp; R_TCM21; R_TCP22; R_TCX18; proton transport; proton transport via diffusion; TRANS-RXNBWI-115534.ce.maizeexp.PROTON_PROTON; sodium proton antiporter (H:NA is 1.5) (periplasm); NAt3_1p5pp; RXN0-5267.cp; RXN0-5267.cw; TRANS-RXN-218.cd; TRANS-RXN-218.ce; RXN-13519.ce; proton transport, Golgi; R_Htg

Source identifiers: BiGG HMR_1095, BiGG Ht, BiGG Htcx, BiGG Htex, BiGG Htg, BiGG Hth, BiGG Htl, BiGG Htm, BiGG Htm_cho, BiGG Htmi, BiGG Htr, BiGG Hts, BiGG Htu, BiGG Htx, BiGG PCXHtpp, MetaCyc RXN-13519, MetaCyc TRANS-RXN-218, MetaCyc TRANS-RXN-395, MetaNetX MNXR03, Rhea 34979, SABIO-RK 14473, ModelSEED rxn08730, ModelSEED rxn11009, ModelSEED rxn13646, ModelSEED rxn22797, ModelSEED rxn26298, ModelSEED rxn27372, ModelSEED rxn28230, ModelSEED rxn28701, ModelSEED rxn29081, ModelSEED rxn31161, ModelSEED rxn31178, ModelSEED rxn31202, ModelSEED rxn34471, VMH HMR_1095, VMH Htex, VMH Htg, VMH Htmi, VMH Htr, VMH Htx, VMH The
MetaNetX MNXR03
